Gtf2e2 (MGI:MGI:1915403)
GO-CAM causal activity model. Organism: Mus musculus.

Annotated activities:
- Gtf2e2 has protein binding; input Poc5 [physical interaction: PMID 11591653]